ATP5D: innate immunity interactions
Curated in InnateDB. Organism: Homo sapiens.

CDK2 physically associates with ATP5D (physical association). coimmunoprecipitation, embryonic stem cell line, PMID 21319273